16-ketoestrone
Canis lupus familiaris, Comparative Toxicogenomics Database, MeSH C002591

Interactions in context:
- DHRS4 protein results in increased reduction of 16-ketoestrone (PMID 17827741)
